Data on one enzyme class from the literature (BRENDA) (part 16 of 21)
Reaction: the C-O-P bond 3' to the apurinic or apyrimidinic site in DNA is broken by a beta-elimination reaction, leaving a 3'-terminal unsaturated sugar and a product with a terminal 5'-phosphate

Variants (continued):
- deltaQLY69-71 (deletion of the entire loop, interferes with eversion of the damaged base from the helix, deficient in processing damaged DNA); Escherichia coli [Kropachev 2006]
- E12A/D13A (mutant shows nearly normal nuclear localization); Homo sapiens [Jackson 2005]
- E145Q (complete loss of catalytic activity); Escherichia coli [Garcin 2008]
- E233S (site-directed mutagenesis); Sulfolobus islandicus [Yan 2017]
- E261A (the mutant retains some activity); Pyrococcus furiosus [Kiyonari 2009]
- E261Q (catalytically inactive mutant, Glu261 is essential to catalysis); Escherichia coli [Garcin 2008]
- E57A (site-directed mutagenesis, the mutant shows a 2fold decline in the endonucleolytic cleavage activity); Mycobacterium tuberculosis [Khanam 2015]
- E57A/D251A (site-directed mutagenesis, the double mutant shows no 3'-5' exonuclease activity); Mycobacterium tuberculosis [Khanam 2015]
- E68A (mutant retains both AP endonuclease and 3'-diesterase repair activity, lacks ability to protect Saccharomyces cerevisiae strain YW778 from spontaneous and drug-induced DNA lesions); Caenorhabditis elegans [Shatilla 2005]
- E96A (APE-1 mutant displays a significantly reduced DNA-repair activity when compared with the wild-type protein); Homo sapiens [Yang 2008]
- E96A (exonuclease deficient mutant); Homo sapiens [Lam 2006]
- E96A (no reduction in abasic dsDNA incision, complete loss of endoribonuclease activity against c-myc CRD); Homo sapiens [Kim 2011]
- E96A (replacement of Glu96 with alanine results in decrease in endonuclease activity, but the DNA binding activity is preserved compared to wild-type); Homo sapiens [Dyrkheeva 2016]
- E96A (the mutant does not exhibit any nuclease activity against 88-nt RNA substrate); Homo sapiens [Kim 2010]
- E96Q (binding affinity nearly identical with wild-type enzyme, reduced specific endonuclease activity); Homo sapiens [Mguyen 2000]
- E96Q (exonuclease deficient mutant); Homo sapiens [Lam 2006]
- E96Q (the mutant is expressed well in both TB and autoinducing media, the E96Q mutation prevents Mg2+ binding at this site); Homo sapiens [Lipton 2008]
- E96Q/D210N (mutation (APE1 ED or simply ED) is created by site-specific mutagenesis of the pETApe1 plasmid, mutant cannot bind Mg2+ in the active site); Homo sapiens [Lipton 2008]
- F200S (site-directed mutagenesis, by expanding the size of the binding pocket the unspecific endonucleolytic activity is increased); Archaeoglobus fulgidus [Schmiedel 2009]
- F200S/W215S (site-directed mutagenesis, by expanding the size of the binding pocket the unspecific endonucleolytic activity is increased); Archaeoglobus fulgidus [Schmiedel 2009]
- F242S (site-directed mutagenesis, the mutant shows increased 3'-5' exonuclease catalytic efficiency compared to wild-type); Mycobacterium tuberculosis [Khanam 2015]
- F266A (30fold reduction in abasic dsDNA incision, complete loss of endoribonuclease activity against c-myc CRD); Homo sapiens [Kim 2011]
- F319A (DNA glycosylase activity is reduced 52.6fold, activity towards abasic sites is reduced 1.5fold); Homo sapiens [van der Kemp 2004]
- H109N (mild (10fold reduction) activity); Escherichia coli [Garcin 2008]
- H113A/C118A/C129A/H134A (no residual m6A demethylase activity, about 55% decrease in apurinic/apyrimidinic lyase activity); Homo sapiens [Mueller 2017]
- H182N (reduction in activity); Escherichia coli [Garcin 2008]
- H216N (reduction in activity); Escherichia coli [Garcin 2008]
- H231A (no residual m6A demethylase activity, about 20% decrease in apurinic/apyrimidinic lyase activity); Homo sapiens [Mueller 2017]
- H231N (reduction in activity); Escherichia coli [Garcin 2008]
- H270A (DNA glycosylase activity is reduced 50fold, activity towards abasic sites is reduced 2.3fold); Homo sapiens [van der Kemp 2004]
- H270L (DNA glycosylase activity is reduced 71.4fold, activity towards abasic sites is reduced 3.7fold); Homo sapiens [van der Kemp 2004]
- H270R (DNA glycosylase activity is reduced 3.9fold, activity towards abasic sites is nearly identical to wild-type activity); Homo sapiens [van der Kemp 2004]
- H279A (mutant enzyme is completely devoid of DNA repair activity and fails to rescue the genetic instability of Saccharomyces cerevisiae strain YW778); Caenorhabditis elegans [Shatilla 2005]
- H287A (no residual m6A demethylase activity, about 25% decrease in apurinic/apyrimidinic lyase activity); Homo sapiens [Mueller 2017]
- H308N (decrease in activity); Bos taurus [Khurshid 2005]
- H309N (altered kinetic values compared to wild-type enzyme); Homo sapiens [Lebedeva 2002]
- H309N (reduced single-turnover rate); Homo sapiens [Maher 2007]
- H309N (site-directed mutagenesis, the mutant still binds to chromatin and gets acetylated); Homo sapiens [Roychoudhury 2017]
- H309N (the mutant does not exhibit any nuclease activity against 88-nt RNA substrate); Homo sapiens [Kim 2010]
- H309S (loss of abasic dsDNA incision); Homo sapiens [Kim 2011]
- H69N (reduction in activity); Escherichia coli [Garcin 2008]
- H70A/H110A (the mutant retains residual enzyme activity); Pyrococcus furiosus [Kiyonari 2009]
- H70A/H110A/E261A (the mutant completely loses the activity); Pyrococcus furiosus [Kiyonari 2009]
- H83A (site-directed mutagenesis, the mutation decrease the AP endonuclease activity of Apn1 owing to weak coordination of Zn2+ ions involved in enzymatic catalysis, suppressed enzymatic activity of H83A Apn1 results from the reduced number of active site Zn2+ ions. Analysis of kinetics of recognition, binding, and incision of DNA substrates of the H83A Apn1 mutant. Substitution of His83 with Ala influences catalytic complex formation and further incision of the damaged DNA strand. The H83A Apn1 catalysis depends not only on the location of the mismatch relative to the abasic site in DNA, but also on the nature of damage. H83A Apn1 appears to cleave substrates AP(2-aPu) and F(2-aPu) in several stages (F is tetrahydrofuran). Minimal kinetic mechanism of abasic site cleavage by H83A Apn1, molecular dynamics of H83A Apn1, overview. Molecular dynamics simulations of the H83A Apn1 structure containing the two Zn2+ ions reveal an insignificant movement of Zn2 relative to DNA and amino acid residues involved in Zn2 coordination. Structure of enzyme mutant H83A Apn1-substrate DNA complex with three Zn2+ ions containing Zn2+ ions per molecule of mutant enzyme, overview); Saccharomyces cerevisiae [Dyakonova 2015]
- H83A (site-directed mutagenesis, the mutation decrease the AP endonuclease activity of Apn1 owing to weak coordination of Zn2+ ions involved in enzymatic catalysis, suppressed enzymatic activity of H83A Apn1 results from the reduced number of active site Zn2+ ions. The active site of H83A Apn1 contains only two Zn2+ ions, with their positions being changed versus a trinuclear Zn2+ cluster of wild-type Apn1); Saccharomyces cerevisiae [Dyakonova 2018]
- InsG212 (extended hairpin, diminished recognition and binding to 5-hydroxycytosine-containing DNA); Homo sapiens [Eide 2001]
- K129S (inactive mutant enzyme); Methanocaldococcus jannaschii [Gogos 1999]
- K133A (about 50% decrease in m6A demethylase activity, about 45% decrease in apurinic/apyrimidinic lyase activity); Homo sapiens [Mueller 2017]
- K140Q (binds to 8-oxoguanine containing single-stranded DNA more tightly than double-stranded DNA containing a 8-oxoguanine/cytosine base pair); Pyrobaculum aerophilum [Lingaraju 2009]
- K140Q (inactive mutant enzyme); Pyrobaculum aerophilum [Sartori 2004]
- K147Q (activity of mutant enzyme is severely attenuated); Pyrobaculum aerophilum [Sartori 2004]
- K212R (lower catalytic specificity than wild-type enzyme); Homo sapiens [Ikeda 1998]
- K212S (mutant protein is inactive); Homo sapiens [Eide 2001]
- K267A (compared with wild-type, the affinity for the substrate analogue, 21 bp double-stranded DNA containing an apurinic/apyrimidinic-site analogue, is drastically decreased. The dissociation constant of the mutant is 0.38 microM); Geobacillus kaustophilus [Asano 2011]
- K27Q (site-directed mutagenesis, chromatin-binding defective K27Q mutant, but the mutation of Lys27 in recombinant APE1 proteins does not affect acetylation by p300 at Lys6 in vitro); Homo sapiens [Roychoudhury 2017]
- K299A/R301A (the mutation diminishes mitochondrial translocation of APE1); Homo sapiens [Li 2010]
- K364R (ntg1, localized to both nuclei and mitochondria); Saccharomyces cerevisiae [Agger 2008]
- K3l/R4L/K6L/K7L (as the wild-type enzyme the mutant enzyme is predominantly localitzed in the nucleus); Homo sapiens [Jackson 2005]
- K6A/K7A (mutation targeting the gene regulation function. Mutant shows a diffuse nuclear staining, with a minimal localization in nucleoli. Mutant produces mitotic defects in Ape1-depleted cells, particularly promoting the formation of binucleated cells. Expression of the mutant protein increases the frequency of end-to-end fusions); Homo sapiens [Madlener 2013]
- K6R/K7R (no significant difference in nuclear localization between wild-type enzyme and mutant enzyme); Homo sapiens [Jackson 2005]
- N212A (mutation targeting the endonuclease function. Mutant shows mainly nuclear staining, with a focal accumulation in nucleoli. Expression of the mutant protein increases the frequency of end-to-end fusions); Homo sapiens [Madlener 2013]
- N212A (simulations with substitution of Asn212 by Ala show a Mg2+-ion coordination comparable to that of the wild-type); Homo sapiens [Batebi 2018]
- N226A (increased cleavage rate at apurinic/apyrimidinic sites, ability to bind to damaged DNA decreases); Homo sapiens [Izumi 2004]
- N226A/N229A (ability of the mutant to bind damaged DNA is decreased, Vmax is almost identical to that of the wild-type enzyme); Homo sapiens [Izumi 2004]
- N226A/R177A (DNA repair-deficient-redox competent Ape1 does not protect rat neurons from cisplatin toxicity (adenovirus infected)); Rattus norvegicus [Jiang 2008]
- N229A (increased cleavage rate at apurinic/apyrimidinic sites, ability to bind to damaged DNA decreases); Homo sapiens [Izumi 2004]
- N68A (binding affinity nearly identical with wild-type enzyme, reduced specific endonuclease activity, at Mg2+ concentrations below 1 mM the activity of the mutant sharply decreases); Homo sapiens [Mguyen 2000]
- N68A (loss of abasic dsDNA incision, complete loss of endoribonuclease activity against c-myc CRD); Homo sapiens [Kim 2011]
- P211R (kinetic parameters similar to wild-type enzyme, decreased specificity of binding); Homo sapiens [Eide 2001]
- Q261A (perturbs the conserved zinc finger, deficient in processing damaged DNA, can be reductively cross-linked to damaged base-containing DNA, deficient in regenerating free enzyme from the Nei-DNA covalent complex formed during the reaction); Escherichia coli [Kropachev 2006]
- Q315A (DNA glycosylase activity is reduced 1.6fold, activity towards abasic sites is increased 1.18fold); Homo sapiens [van der Kemp 2004]
- Q31E/D218S (almost no glycosylase activity); Pyrobaculum aerophilum [Lingaraju 2009]
- Q31S (significantly reduced glycosylase activity); Pyrobaculum aerophilum [Lingaraju 2009]
- QLY69-71AAA (all amino acids in the QLY loop substituted with alanines, interferes with eversion of the damaged base from the helix, deficient in processing damaged DNA); Escherichia coli [Kropachev 2006]
- R156Q (100fold reduced DNA binding capacity); Homo sapiens [Mguyen 2000]
- R171A (perturbs the conserved zinc finger, deficient in processing damaged DNA); Escherichia coli [Kropachev 2006]
- R177A (APE1's high affinity for DNA single-strand breaks requires Arg177, poly(ADP-ribose)polymerase 1, PARP1, activation is not suppressed by the mutant); Homo sapiens [Peddi 2006]
- R177A (he turnover number of the endonuclease reaction catalyzed by APE1 increases compared to wild-type when Arg177 is replaced by alanine); Homo sapiens [Dyrkheeva 2016]
- R184A (mutant enzyme maintains lyase activity but exhibits glycosylase specificity different from wild-type enzyme); Escherichia coli [Watanabe 2005]
- R282A (loss of DNA binding); Bos taurus [Khurshid 2005]
- R37A (strong positive effect on catalytic activity); Escherichia coli [Garcin 2008]
- R37A/E261Q (shows a three-fold decrease in AP-DNA binding affinity (Kd 340 nM)); Escherichia coli [Garcin 2008]
- S39L (mutant does not have significant glycosylase activity for oxidized pyrimidines, alhough it maintains AP lysae activity); Escherichia coli [Watanabe 2005]
- T58C (Mutant enzyme is redox active. Site-directed mutagenesis is performed on the full-length zebrafish Ape pET15b vector using Stratagene Quikchange kit and verified by DNA sequencing. The T58C zApe vector is then transformed into Rosetta Escherichia coli (DE3). Stable ovarian cancer Skov-3X cells with the NFkappaB-Luc gene are cotransfected with plasmid pcDNA-mutant and a Renilla luciferase control reporter vector pRL-CMV using lipofectamine.); Danio rerio [Georgiadis 2008]
- V217G (site-directed mutagenesis, by expanding the size of the binding pocket the unspecific endonucleolytic activity is increased); Archaeoglobus fulgidus [Schmiedel 2009]
- W199S (mutant is designed in order to investigate the involvement of the tryptophan residues in AP site recognition); Lactiplantibacillus plantarum [Kaneda 2006]
- W199S/W213S (mutant is designed in order to investigate the involvement of the tryptophan residues in AP site recognition); Lactiplantibacillus plantarum [Kaneda 2006]
- W200S (mutant is designed in order to investigate the involvement of the tryptophan residues in AP site recognition); Thermoplasma volcanium [Kaneda 2006]
- W200S/W214S (mutant is designed in order to investigate the involvement of the tryptophan residues in AP site recognition); Thermoplasma volcanium [Kaneda 2006]
- W213S (mutant is designed in order to investigate the involvement of the tryptophan residues in AP site recognition); Lactiplantibacillus plantarum [Kaneda 2006]
- W214S (mutant is designed in order to investigate the involvement of the tryptophan residues in AP site recognition); Thermoplasma volcanium [Kaneda 2006]
- W215S (site-directed mutagenesis, by expanding the size of the binding pocket the unspecific endonucleolytic activity is increased); Archaeoglobus fulgidus [Schmiedel 2009]
- W222A (almost no glycosylase activity); Pyrobaculum aerophilum [Lingaraju 2009]
- W222F (mutant is similarly active as wild type on 8-oxoguanine/C substrates); Pyrobaculum aerophilum [Lingaraju 2009]
- W235S (site-directed mutagenesis, the mutant shows decreased 3'-5' exonuclease catalytic efficiency compared to wild-type); Mycobacterium tuberculosis [Khanam 2015]
- W69F (mutant is similarly active as wild type on 8-oxoguanine/C substrates); Pyrobaculum aerophilum [Lingaraju 2009]
- Y105A (site-directed mutagenesis); Sulfolobus islandicus [Yan 2017]
- Y127F (decreased endonuclease activity, Tyr 127 is essential to the binding and stabilization of the Fe3+ ion, mutation do not affect DNA binding); Pyrococcus abyssi [Hecker 2007]
- Y128A (100fold reduced DNA binding capacity); Homo sapiens [Mguyen 2000]
- Y128A (the ratio of turnover number to Km-value for DNA containing an abasic site is 33fold lower than wild-type value at low salt concentration and 7.5fold lower than wild-type value at high salt concentrations); Homo sapiens [Mundle 2004]
- Y137S (site-directed mutagenesis, the mutant shows decreased 3'-5' exonuclease catalytic efficiency compared to wild-type); Mycobacterium tuberculosis [Khanam 2015]
- Y171A (enhancement by imidazole (in absence of tyrosine) is lower than that of wild-type enzyme. The ratio of turnover number to Km-value for DNA containing an abasic site is 50000fold lower than wild-type value at low salt concentration and 7500fold lower than wild-type value at high salt concentrations); Homo sapiens [Mundle 2004]
- Y171F (loss of abasic dsDNA incision, complete loss of endoribonuclease activity against c-myc CRD); Homo sapiens [Kim 2011]
- Y171F (the ratio of turnover number to Km-value for DNA containing an abasic site is 25000fold lower than wild-type value at low salt concentration); Homo sapiens [Mundle 2004]
- Y171F/P173L/N174K (mutation results in 20000fold decrease in the reaction rate and reduced binding affinity); Homo sapiens [Kanazhevskaya 2010]
- Y171H (mutant enzyme is not enhanceed by imidazole (in absence of tyrosine). The ratio of turnover number to Km-value for DNA containing an abasic site is 50000fold lower than wild-type value at low salt concentration); Homo sapiens [Mundle 2004]
- Y234S (site-directed mutagenesis, the mutant shows decreased 3'-5' exonuclease catalytic efficiency compared to wild-type); Mycobacterium tuberculosis [Khanam 2015]
- Y234S/W235S (site-directed mutagenesis, the mutant shows decreased 3'-5' exonuclease catalytic efficiency compared to wild-type); Mycobacterium tuberculosis [Khanam 2015]
- Y237S (site-directed mutagenesis, the mutant shows no 3'-5' exonuclease activity); Mycobacterium tuberculosis [Khanam 2015]
- Y269A (the ratio of turnover number to Km-value for DNA containing an abasic site is 12.5fold lower than wild-type value at low salt concentration and 21.4fold lower than wild-type value at high salt concentrations); Homo sapiens [Mundle 2004]
- Y72A (Tyr72 is important for the stability of the enzyme-substrate complex); Escherichia coli [Garcin 2008]
- Y72A/E261Q (double mutant shows a dissociation constant of Kd 97 nM); Escherichia coli [Garcin 2008]
- Y72F (Tyr72 is important for the stability of the enzyme-substrate complex); Escherichia coli [Garcin 2008]

Subunits:
- SisExoIII comprises a two-layer core formed by 10 beta-sheets and a shell formed by 9 surrounding alpha-helices. A disulfide bond connecting beta8 and beta9 is formed by Cys142 and Cys215. Several key residues within the catalytic center including conserved Glu35 and Asn9 show different conformation compared with known ExoIII proteins and form various intra-molecular salt bridges. Three major DNA binding loops are predicted based on the distribution of electrostatic surface potential, positively charged loop 1 (Ile11-Lys16), loop 2 (Arg59-Tyr62), and loop 3 (Trp196-Leu208); Sulfolobus islandicus [Yan 2017]
- These two biological activities are located in two functionally distinct domains. The n-terminus, containing the nuclear localization signal region, is principally devoted to the redox activity, through Cys65, while the c-terminus exerts the enzymatic activity on the abasic sites of DNA.; Homo sapiens [Tell 2008]
- analysis of enzyme-substrate complexes with bound Mg2+; Homo sapiens [Miroshnikova 2016]
- enzyme has a DNA repair domain at the C-terminus and a redox regulation domain at the N-terminus; Mus musculus [Merluzzi 2008]
- the N-terminal domain (about 6 kDa, 60 amino acids) is responsible for the redox function of APE1, which is independent of the repair functions of this enzyme, and it contains the nuclear export signal; Homo sapiens, Mus musculus [Dyrkheeva 2016]
- tryptic enzyme peptide mapping, LC-MS/MS analysis; Helicobacter pylori [Turgimbayeva 2018]
- x * 29467, calculated from sequence; Pyrobaculum aerophilum [Sartori 2004]
- x * 31600, about, His-tagged enzyme, sequence calculation; Helicobacter pylori [Turgimbayeva 2018]
- x * 35000, native enzyme, SDS-PAGE; Homo sapiens [Kotera 2015]
- x * 35500, SDS-PAGE; Cricetulus griseus [Borjigin 2010]
- x * 35500, about, SDS-PAGE; Homo sapiens [Ilina 2018]
- x * 4130, calculated; Triticum aestivum [Joldybayeva 2014]
- x * 51000, SDS-PAGE; Toxoplasma gondii [Onyango 2011]
- dimer (2 * 12000-14000, SDS-PAGE); Escherichia coli [Katcher 1983]
- dimer (dimer removal is not affected by Pb2+, Cr6+, Fe3+ or Sn3+); Homo sapiens [Yang 2008]
- monomer; Homo sapiens [Dyrkheeva 2006]
- monomer (1 * 18000, SDS-PAGE); Micrococcus luteus [Grafstrom 1982c]
- monomer (1 * 20000, SDS-PAGE); Hordeum vulgare [Sachulova 1978]
- monomer (1 * 22000, SDS-PAGE); Archaeoglobus fulgidus [Chung 2001]
- monomer (1 * 22639, calculated from sequenec); Archaeoglobus fulgidus [Chung 2001]
- monomer (1 * 23124, mass spectrophotometry); Archaeoglobus fulgidus [Chung 2001]
- monomer (1 * 27300, SDS-PAGE); Escherichia coli [Asahara 1989]
- monomer (1 * 28000, SDS-PAGE); Geobacillus stearothermophilus [Bibor 1978]
- monomer (1 * 37000, SDS-PAGE); Homo sapiens, Bos taurus [Shaper 1982, Henner 1987]
- monomer (1 * 56000, SDS-PAGE); Bacillus subtilis [Inoue 1978]
- monomer (1 * 63000, AP endonuclease II, SDS-PAGE); Drosophila melanogaster [Spiering 1986]
- monomer (1 * 65000, SDS-PAGE); Mus musculus [Tomkinson 1988]
- monomer (1 * 66000, AP endonuclease I, SDS-PAGE); Drosophila melanogaster [Spiering 1986]
- monomer (1* 39000, SDS-PAGE); Rattus norvegicus [Brictreux-Gregoire 1983]
- monomer (C65A hApe1 in solution, determined by size exclusion chromatography); Homo sapiens [Georgiadis 2008]
- monomer (the purified protein is present as a monomer in solution); Pyrococcus abyssi [Hecker 2007]
- monomer (zApe in solution, determined by gel filtration chromatography); Danio rerio [Georgiadis 2008]
- tetramer (4 * 26000, SDS-PAGE); Bacillus subtilis [Grafstrom 1982a, Sako 1980]

Enzyme: EC 4.2.99.18: DNA-(apurinic or apyrimidinic site) lyase.

References:
[Grafstrom 1982a] Grafstrom, R.H.; Park, L.; Grossman, L. Enzymatic repair of pyrimidine dimer-containing DNA. A 5' dimer DNA glycosylase: 3'-apyrimidinic endonuclease mechanism from Micrococcus luteus (1982), J. Biol. Chem., 257, 13465-13474.
[Brictreux-Gregoire 1983] Brictreux-Gregoire, S.; Habraken, Y.; Verly, W.G. The apurinic/apyrimidinic endodeoxyribonuclease of rat-liver chromatin (1983), Eur. J. Biochem., 129, 509-517.
[Tomkinson 1988] Tomkinson, A.E.; Bonk, R.T.; Linn, S. Mitochondrial endonuclease activities specific for apurinic/apyrimidinic sites in DNA from mouse cells (1988), J. Biol. Chem., 263, 12532-12537.
[Sachulova 1978] Sachulova, J.; Satava, J.; Veleminsky, J. A barley endonuclease specific for apurinic DNA. Isolation and partial characterization (1978), Eur. J. Biochem., 87, 215-220.
[Bibor 1978] Bibor, V.; Verly, W.G. Purification and properties of endonuclease specific for apurinic sites of Bacillus stearothermophilus (1978), J. Biol. Chem., 253, 850-855.
[Inoue 1978] Inoue, T.; Kada, T. Purification and properties of a Bacillus subtilis endonuclease specific for apurinic sites in DNA (1978), J. Biol. Chem., 253, 8559-8563.
[Shaper 1982] Shaper, N.L.; Grafstrom, R.H.; Grossman, L. Human placental apurinic/apyrimidinic endonuclease. Its isolation and characterization (1982), J. Biol. Chem., 257, 13455-13458.
[Katcher 1983] Katcher, H.L.; Wallace, S.S. Characterization of Escherichia coli x-ray endonuclease, endonulease II (1983), Biochemistry, 22, 4071-4081.
[Spiering 1986] Spiering, A.L.; Deutsch, W.A. Drosophila apurinic/apyrimidinic DNA endonucleases. Characterization of mechanism of action and demonstration of a novel type of enzyme activation (1986), J. Biol. Chem., 261, 3222-3228.
[Sako 1980] Sako, Y.; Uchida, A.; Kadota, H. Isolation Isolation and characterization of a magnesium-deoendebt apurinic sites specific endodeoxyribonuclease from BAcillus subtilis (1980), Agric. Biol. Chem., 44, 567-574.
[Henner 1987] Henner, W.D.; Kiker, N.P.; Jorgensen, T.J.; Munck, J.N. Purification and amino-terminal amino acid sequence of an apurinic/apyrimidinic endonuclease from calf thymus (1987), Nucleic Acids Res., 15, 5529-5544.
[Asahara 1989] Asahara, H.; Wistort, P.M.; Bank, J.F.; Bakerian, R.H.; Cunningham, R.P. Purification and characterization of Escherichia coli endonuclease III from the cloned m gene (1989), Biochemistry, 28, 4444-4449.
[Eide 2001] Eide, L.; Luna, L.; Gustad, E.C.; Henderson, P.T.; Essigmann, J.M.; Demple, B.; Seeberg, E. Human endonuclease III acts preferentially on DNA damage opposite guanine residues in DNA (2001), Biochemistry, 40, 6653-6659.
[Ikeda 1998] Ikeda, S.; Biswas, T.; Roy, R.; Izumi, T.; Boldogh, I.; Kurosky, A.; Sarker, A.H.; Seki, S.; Mitra, S. Purification and characterization of human NTH1, a homolog of Escherichia coli endonuclease III. Direct identification of Lys-212 as the active nucleophilic residue (1998), J. Biol. Chem., 273, 21585-21593.
[Lebedeva 2002] Lebedeva, N.A.; Khodyreva, S.N.; Favre, A.; Lavrik, O.I. AP endonuclease 1 has no biologically significant 3'->5'-exonuclease activity (2002), Biochem. Biophys. Res. Commun., 300, 182-187.
[Mguyen 2000] Mguyen, L.H.; Barsky, D.; Erzberger, J.P.; Wilson, D.M., 3rd Mapping the protein-DNA interface and the metal-binding site of the major human apurinic/apyrimidinic endonuclease (2000), J. Mol. Biol., 298, 447-459.
[Grafstrom 1982c] Grafstrom, R.H.; Park, L.; Grossman, L. Enzymatic repair of pyrimidine dimer-containing DNA. A 5' dimmer DNA glycosylase: 3'apyrimidinic endonuclease mechanism from Micrococcus luteus (1982), J. Biol. Chem., 257, 13456-13474.
[Khurshid 2005] Khurshid, R.; Salim, A.; Abbasi, A. Three-dimensional structure prediction of bovine AP lyase, BAP1: prediction of interaction with DNA and alterations as a result of Arg176-->Ala, Asp282-->Ala, and His308-->Asn mutations (2005), Biochem. Biophys. Res. Commun., 326, 711-717.
[Izumi 2004] Izumi, T.; Schein, C.H.; Oezguen, N.; Feng, Y.; Braun, W. Effects of backbone contacts 3' to the abasic site on the cleavage and the product binding by human apurinic/apyrimidinic endonuclease (APE1) (2004), Biochemistry, 43, 684-689.
[Mundle 2004] Mundle, S.T.; Fattal, M.H.; Melo, L.F.; Coriolan, J.D.; O'Regan, N.E.; Strauss, P.R. Novel role of tyrosine in catalysis by human AP endonuclease 1 (2004), DNA Repair, 3, 1447-1455.
[Shatilla 2005] Shatilla, A.; Leduc, A.; Yang, X.; Ramotar, D. Identification of two apurinic/apyrimidinic endonucleases from Caenorhabditis elegans by cross-species complementation (2005), DNA Repair, 4, 655-670.
[Watanabe 2005] Watanabe, T.; Blaisdell, J.O.; Wallace, S.S.; Bond, J.P. Engineering functional changes in Escherichia coli endonuclease III based on phylogenetic and structural analyses (2005), J. Biol. Chem., 280, 34378-34384.
[van der Kemp 2004] van der Kemp, P.A.; Charbonnier, J.B.; Audebert, M.; Boiteux, S. Catalytic and DNA-binding properties of the human Ogg1 DNA N-glycosylase/AP lyase: biochemical exploration of H270, Q315 and F319, three amino acids of the 8-oxoguanine-binding pocket (2004), Nucleic Acids Res., 32, 570-578.
[Jackson 2005] Jackson, E.B.; Theriot, C.A.; Chattopadhyay, R.; Mitra, S.; Izumi, T. Analysis of nuclear transport signals in the human apurinic/apyrimidinic endonuclease (APE1/Ref1) (2005), Nucleic Acids Res., 33, 3303-3312.
[Kropachev 2006] Kropachev, K.Y.; Zharkov, D.O.; Grollman, A.P. Catalytic mechanism of Escherichia coli endonuclease VIII: roles of the intercalation loop and the zinc finger (2006), Biochemistry, 45, 12039-12049.
[Dyrkheeva 2006] Dyrkheeva, N.S.; Lomzov, A.A.; Pyshnyi, D.V.; Khodyreva, S.N.; Lavrik, O.I. Efficiency of exonucleolytic action of apurinic/apyrimidinic endonuclease 1 towards matched and mismatched dNMP at the 3 terminus of different oligomeric DNA structures correlates with thermal stability of DNA duplexes (2006), Biochim. Biophys. Acta, 1764, 699-706.
[Kaneda 2006] Kaneda, K.; Ohishi, K.; Sekiguchi, J.; Shida, T. Characterization of the AP endonucleases from Thermoplasma volcanium and Lactobacillus plantarum: Contributions of two important tryptophan residues to AP site recognition (2006), Biosci. Biotechnol. Biochem., 70, 2213-2221.
[Maher 2007] Maher, R.L.; Bloom, L.B. Pre-steady-state kinetic characterization of the AP endonuclease activity of human AP endonuclease 1 (2007), J. Biol. Chem., 282, 30577-30585.
[Lam 2006] Lam, W.; Park, S.Y.; Leung, C.H.; Cheng, Y.C. Apurinic/apyrimidinic endonuclease-1 protein level is associated with the cytotoxicity of L-configuration deoxycytidine analogs (troxacitabine and beta-L-2,3-dideoxy-2,3-didehydro-5-fluorocytidine) but not D-configuration deoxycytidine analogs (2006), Mol. Pharmacol., 69, 1607-1614.
[Hecker 2007] Hecker, A.; Leulliot, N.; Gadelle, D.; Graille, M.; Justome, A.; Dorlet, P.; Brochier, C.; Quevillon-Cheruel, S.; Le Cam, E.; van Tilbeurgh, H.; Forterre, P. An archaeal orthologue of the universal protein Kae1 is an iron metalloprotein which exhibits atypical DNA-binding properties and apurinic-endonuclease activity in vitro (2007), Nucleic Acids Res., 35, 6042-6051.
[Peddi 2006] Peddi, S.R.; Chattopadhyay, R.; Naidu, C.V.; Izumi, T. The human apurinic/apyrimidinic endonuclease-1 suppresses activation of poly(adp-ribose) polymerase-1 induced by DNA single strand breaks (2006), Toxicology, 224, 44-55.
[Tell 2008] Tell, G.; Quadrifoglio, F.; Tiribelli, C.; Kelley, M.R. The Many Functions of APE1/Ref-1: Not Only a DNA Repair Enzyme (2008), Antioxid. Redox Signal., 11, 601-619.
[Yang 2008] Yang, S.; Meyskens, F.L. Apurinic/apyrimidinic endonuclease /redox effector factor-1 (APE/Ref-1) a unique target for the prevention and treatment of human melanoma (2008), Antioxid. Redox Signal., 11, 639-650.
[Jiang 2008] Jiang, Y.; Guo, C.; Vasko, M.R.; Kelley, M.R. Implications of apurinic/apyrimidinic endonuclease in reactive oxygen signaling response after cisplatin treatment of dorsal root ganglion neurons (2008), Cancer Res., 68, 6425-6434.
[Schmiedel 2009] Schmiedel, R.; Kuettner, E.B.; Keim, A.; Straeter, N.; Greiner-Stoeffele, T. Structure and function of the abasic site specificity pocket of an AP endonuclease from Archaeoglobus fulgidus (2009), DNA Repair, 8, 219-231.
[Lipton 2008] Lipton, A.S.; Heck, R.W.; Primak, S.; McNeill, D.R.; Wilson, D.M.; Ellis, P.D. Characterization of Mg2+ binding to the DNA repair protein apurinic/apyrimidic endonuclease 1 via solid-state 25Mg NMR spectroscopy (2008), J. Am. Chem. Soc., 130, 9332-9341.
[Agger 2008] Agger, S.A.; Lopez-Gallego, F.; Hoye, T.R.; Schmidt-Dannert, C. Identification of sesquiterpene synthases from Nostoc punctiforme PCC 73102 and Nostoc sp. strain PCC 7120 (2008), J. Bacteriol., 190, 6084-6096.
[Merluzzi 2008] Merluzzi, S.; Gri, G.; Gattei, V.; Pagano, M.; Pucillo, C. APE/Ref-1 makes fine-tuning of CD40-induced B cell proliferation (2008), Mol. Immunol., 45, 3731-3739.
[Georgiadis 2008] Georgiadis, M.M.; Luo, M.; Gaur, R.K.; Delaplane, S.; Li, X.; Kelley, M.R. Evolution of the redox function in mammalian apurinic/apyrimidinic endonuclease (2008), Mutat. Res., 643, 54-63.
[Garcin 2008] Garcin, E.D.; Hosfield, D.J.; Desai, S.A.; Haas, B.J.; Bjoeras, M.; Cunningham, R.P.; Tainer, J.A. DNA apurinic-apyrimidinic site binding and excision by endonuclease IV (2008), Nat. Struct. Mol. Biol., 15, 515-522.
[Kim 2010] Kim, S.E.; Gorrell, A.; Rader, S.D.; Lee, C.H. Endoribonuclease activity of human apurinic/apyrimidinic endonuclease 1 revealed by a real-time fluorometric assay (2010), Anal. Biochem., 398, 69-75.
[Li 2010] Li, M.; Zhong, Z.; Zhu, J.; Xiang, D.; Dai, N.; Cao, X.; Qing, Y.; Yang, Z.; Xie, J.; Li, Z.; Baugh, L.; Wang, G.; Wang, D. Identification and characterization of mitochondrial targeting sequence of human apurinic/apyrimidinic endonuclease 1 (2010), J. Biol. Chem., 285, 14871-14881.
[Kiyonari 2009] Kiyonari, S.; Tahara, S.; Shirai, T.; Iwai, S.; Ishino, S.; Ishino, Y. Biochemical properties and base excision repair complex formation of apurinic/apyrimidinic endonuclease from Pyrococcus furiosus (2009), Nucleic Acids Res., 37, 6439-6453.
[Asano 2011] Asano, R.; Ishikawa, H.; Nakane, S.; Nakagawa, N.; Kuramitsu, S.; Masui, R. An additional C-terminal loop in endonuclease IV, an apurinic/apyrimidinic endonuclease, controls binding affinity to DNA (2011), Acta Crystallogr. Sect. D, 67, 149-155.
[Kanazhevskaya 2010] Kanazhevskaya, L.Y.; Koval, V.V.; Zharkov, D.O.; Strauss, P.R.; Fedorova, O.S. Conformational transitions in human AP endonuclease 1 and its active site mutant during abasic site repair (2010), Biochemistry, 49, 6451-6461.
[Onyango 2011] Onyango, D.O.; Naguleswaran, A.; Delaplane, S.; Reed, A.; Kelley, M.R.; Georgiadis, M.M.; Sullivan, W.J. Base excision repair apurinic/apyrimidinic endonucleases in apicomplexan parasite Toxoplasma gondii (2011), DNA Repair, 10, 466-475.
[Borjigin 2010] Borjigin, M.; Martinez, B.; Purohit, S.; de la Rosa, G.; Arenaz, P.; Stec, B. Chinese hamster apurinic/apyrimidinic endonuclease (chAPE1) expressed in sf9 cells reveals that its endonuclease activity is regulated by phosphorylation (2010), FEBS J., 277, 4732-4740.
[Kim 2011] Kim, W.C.; Berquist, B.R.; Chohan, M.; Uy, C.; Wilson, D.M.; Lee, C.H. Characterization of the endoribonuclease active site of human apurinic/apyrimidinic endonuclease 1 (2011), J. Mol. Biol., 411, 960-971.
[Lingaraju 2009] Lingaraju, G.M.; Prota, A.E.; Winkler, F.K. Mutational studies of Pa-AGOG DNA glycosylase from the hyperthermophilic crenarchaeon Pyrobaculum aerophilum (2009), DNA Repair, 8, 857-864.
[Gogos 1999] Gogos, A.; Clarke, N.D. Characterization of an 8-oxoguanine DNA glycosylase from Methanococcus jannaschii (1999), J. Biol. Chem., 274, 30447-30450.
[Chung 2001] Chung, J.H.; Suh, M.J.; Park, Y.I.; Tainer, J.A.; Han, Y.S. Repair activities of 8-oxoguanine DNA glycosylase from Archaeoglobus fulgidus, a hyperthermophilic archaeon (2001), Mutat. Res., 486, 99-111.
[Sartori 2004] Sartori, A.A.; Lingaraju, G.M.; Hunziker, P.; Winkler, F.K.; Jiricny, J. Pa-AGOG, the founding member of a new family of archaeal 8-oxoguanine DNA-glycosylases (2004), Nucleic Acids Res., 32, 6531-6539.
[Joldybayeva 2014] Joldybayeva, B.; Prorok, P.; Grin, I.R.; Zharkov, D.O.; Ishenko, A.A.; Tudek, B.; Bissenbaev, A.K.; Saparbaev, M. Cloning and characterization of a wheat homologue of apurinic/apyrimidinic endonuclease Ape1L (2014), PLoS ONE, 9, e92963.
[Madlener 2013] Madlener, S.; Stroebel, T.; Vose, S.; Saydam, O.; Price, B.D.; Demple, B.; Saydam, N. Essential role for mammalian apurinic/apyrimidinic (AP) endonuclease Ape1/Ref-1 in telomere maintenance (2013), Proc. Natl. Acad. Sci. USA, 110, 17844-17849.
[Yan 2017] Yan, Z.; Yuan, Z.; Ni, J.; Gu, L.; Shen, Y. Crystal structure of the crenarchaeal ExoIII AP endonuclease SisExoIII reveals a conserved disulfide bond endowing the protein with thermostability (2017), Biochem. Biophys. Res. Commun., 490, 774-779 .
[Dyrkheeva 2016] Dyrkheeva, N.S.; Lebedeva, N.A.; Lavrik, O.I. AP endonuclease 1 as a key enzyme in repair of apurinic/apyrimidinic sites (2016), Biochemistry (Moscow), 81, 951-967 .
[Dyakonova 2015] Dyakonova, E.S.; Koval, V.V.; Lomzov, A.A.; Ishchenko, A.A.; Fedorova, O.S. The role of His-83 of yeast apurinic/apyrimidinic endonuclease Apn1 in catalytic incision of abasic sites in DNA (2015), Biochim. Biophys. Acta, 1850, 1297-1309 .
[Ilina 2018] Ilina, E.S.; Khodyreva, S.N.; Lavrik, O.I. Unusual interaction of human apurinic/apyrimidinic endonuclease 1 (APE1) with abasic sites via the Schiff-base-dependent mechanism (2018), Biochimie, 150, 88-99 .
[Dyakonova 2018] Dyakonova, E.S.; Koval, V.V.; Lomzov, A.A.; Ishchenko, A.A.; Fedorova, O.S. Apurinic/apyrimidinic endonuclease Apn1 from Saccharomyces cerevisiae is recruited to the nucleotide incision repair pathway Kinetic and structural features (2018), Biochimie, 152, 53-62 .
[Kotera 2015] Kotera, N.; Poyer, F.; Granzhan, A.; Teulade-Fichou, M.P. Efficient inhibition of human AP endonuclease 1 (APE1) via substrate masking by abasic site-binding macrocyclic ligands (2015), Chem. Commun. (Camb.), 51, 15948-15951 .
[Miroshnikova 2016] Miroshnikova, A.D.; Kuznetsova, A.A.; Vorobjev, Y.N.; Kuznetsov, N.A.; Fedorova, O.S. Effects of mono- and divalent metal ions on DNA binding and catalysis of human apurinic/apyrimidinic endonuclease 1 (2016), Mol. Biosyst., 12, 1527-1539 .
[Roychoudhury 2017] Roychoudhury, S.; Nath, S.; Song, H.; Hegde, M.L.; Bellot, L.J.; Mantha, A.K.; Sengupta, S.; Ray, S.; Natarajan, A.; Bhakat, K.K. Human apurinic/apyrimidinic endonuclease (APE1) is acetylated at DNA damage sites in chromatin, and acetylation modulates its DNA repair activity (2017), Mol. Cell. Biol., 37, e00401-16 .
[Turgimbayeva 2018] Turgimbayeva, A.; Abeldenov, S.; Zharkov, D.O.; Ishchenko, A.A.; Ramankulov, Y.; Saparbaev, M.; Khassenov, B. Characterization of biochemical properties of an apurinic/apyrimidinic endonuclease from Helicobacter pylori (2018), PLoS ONE, 13, e0202232 .
[Batebi 2018] Batebi, H.; Dragelj, J.; Imhof, P. Role of AP-endonuclease (Ape1) active site residues in stabilization of the reactant enzyme-DNA complex (2018), Proteins, 86, 439-453 .
[Khanam 2015] Khanam, T.; Shukla, A.; Rai, N.; Ramachandran, R. Critical determinants for substrate recognition and catalysis in the M. tuberculosis class II AP-endonuclease/3'-5' exonuclease III (2015), Biochim. Biophys. Acta, 1854, 505-516 .
[Mueller 2017] Mueller, T.A.; Tobar, M.A.; Perian, M.N.; Hausinger, R.P. Biochemical characterization of AP lyase and m(6)A demethylase activities of human AlkB homologue 1 (ALKBH1) (2017), Biochemistry, 56, 1899-1910 .